A biochemical reaction

[Equation]
S-Adenosyl-L-methionine + Isoeugenol <=> S-Adenosyl-L-homocysteine + Methylisoeugenol

[Compounds]
  S-Adenosyl-L-methionine (C00019, C15H22N6O5S)
  S-Adenosyl-L-homocysteine (C00021, C14H20N6O5S)
  Isoeugenol (C10469, C10H12O2)
  Methylisoeugenol (C10478, C11H14O2)

[Substrate-product pairs]
  S-Adenosyl-L-methionine / S-Adenosyl-L-homocysteine (RC00003)
  Isoeugenol / Methylisoeugenol (RC00392)

[Pathways]
  Phenylpropanoid biosynthesis (map00940)

Name of this reaction: S-adenosyl-L-methionine:isoeugenol O-methyltransferase
KEGG reaction R07240

[Enzymes]
  (iso)eugenol O-methyltransferase (EC 2.1.1.146)
  trans-anol O-methyltransferase (EC 2.1.1.279)

[Orthologs]
  (iso)eugenol O-methyltransferase (IEMT1, K17057)
  trans-anol O-methyltransferase (AIMT1, K17059)

[Cross-references]
  RHEA: 17084
